Pathway: adenosylcobalamin biosynthesis
Organism: Roseiflexus castenholzii (strain DSM 13941 / HLO8)

Class: Cofactor biosynthesis

Member: Cobyric acid synthase, gene cobQ (Rcas_0632), UniProt A7NH10
  Function: Catalyzes amidations at positions B, D, E, and G on adenosylcobyrinic A,C-diamide. NH(2) groups are provided by glutamine, and one molecule of ATP is hydrogenolyzed for each amidation.
  Evidence for the pathway: by sequence model
